Reaction: CO2 (MNXM13) + S-acetyl-O-[2'-(5-phosphoribosyl)-3'-dephospho-CoA]-L-serine(3-) residue (MNXM730565) = H(+) (MNXM1) + a malonyl-[holo malonate decarboxylase acyl-carrier protein] (MNXM7505)
Mass and charge balanced.

The same reaction in each source database:
- MetaCyc: a malonyl-[holo malonate decarboxylase acyl-carrier protein] + H+ => an acetyl-[holo malonate decarboxylase acyl-carrier protein] + CO2

Names: malonyl-[malonate decarboxylase] decarboxylase
EC numbers: 4.1.1.87 (malonyl-[malonate decarboxylase] decarboxylase)
Source identifiers: MetaCyc RXN-9730
MetaNetX MNXR122956
